# FLT3-SET complex

Organism: Homo sapiens
Source: CORUM
Cell line: HL60 cells; OCI-AML3 cells
Purification: coimmunoprecipitation; confocal microscopy
Reference: PMID 37190162

SET, a multifunctional protein that is overexpressed in about 30% of AML patients, acts as a scaffold protein for nascent wild-type FLT3 protein. The mRNA binding protein HuR (ELAVL1) binds to the 3-UTR of FLT3 mRNA. This allows SET to interact with the newly translated FLT3 and to translocate this protein to the plasma membrane via active RAC1. By contrast, the FLT3-ITD mutation impairs the SET binding, leading to FLT3-ITD retention in the ER (PMID: 37190162).

Subunits (2):
- SET (SET nuclear proto-oncogene): Protein SET
- FLT3 (fms related receptor tyrosine kinase 3): Receptor-type tyrosine-protein kinase FLT3

Functions: cell surface receptor protein tyrosine kinase signaling pathway; regulation of protein transport
Drugs: The FLT3 inhibitor midostaurin increases FLT3 in the membrane by promoting the binding of SET to FLT3 (PMID: 37190162).
